MNXR118370: reaction in the MetaNetX namespace

Reaction: 6 an oxidized b-type cytochrome + 4beta-carboxycyclolaudenol + 4 H2O = 6 a reduced b-type cytochrome + 3 O2 + cyclolaudenol
Not balanced or not checked.
Compounds:
- an oxidized b-type cytochrome (MNXM726594; metacycM:Cytochromes-B-Oxidized), C34H30FeN4O4*, charge -1, SMILES [*][Fe-]123N4C5=CC6=[N+]1C(=CC1=C(C=C)C(C)=C(C=C7C(C)=C(CCC(=O)[O-])C(=[N+]72)C=C4C(CCC(=O)[O-])=C5C)N13)C(C)=C6C=C
- 4beta-carboxycyclolaudenol (MNXM819359; metacycM:CPD-22098), C31H49O3, charge -1, SMILES C=C(C)[C@@H](C)CC[C@@H](C)[C@H]1CC[C@@]2(C)[C@@H]3CC[C@H]4[C@@](C)(C(=O)[O-])[C@@H](O)CC[C@@]45C[C@@]35CC[C@]12C
- H2O (WATER; mnx:WATER), H2O, charge 0, SMILES [H]O[H]
- a reduced b-type cytochrome (MNXM726611; metacycM:Cytochromes-B-Reduced), C34H30FeN4O4*, charge -2, SMILES [*][Fe-2]123N4C5=CC6=[N+]1C(=CC1=C(C=C)C(C)=C(C=C7C(C)=C(CCC(=O)[O-])C(=[N+]72)C=C4C(CCC(=O)[O-])=C5C)N13)C(C)=C6C=C
- O2 (MNXM735438; chebi:15379), O2, charge 0, SMILES O=O
- cyclolaudenol (MNXM746928; chebi:142990), C31H52O, charge 0, SMILES C=C(C)[C@@H](C)CC[C@@H](C)[C@H]1CC[C@@]2(C)[C@@H]3CC[C@H]4C(C)(C)[C@@H](O)CC[C@@]45C[C@@]35CC[C@]12C
EC numbers: 1.14.18

The same reaction in each source database:
- MetaCyc RXN-13879: cyclolaudenol + 6 a ferrocytochrome b5 + 3 dioxygen + 5 H+ => 4beta-carboxycyclolaudenol + 6 a ferricytochrome b5 + 4 H2O
